# C1a-C1b:*-N1a:C1c-C1b; C1c-C1b:N1a-*:C1a+C1b-C1b+C1b; N1a-N1a:C1c+*-*+C1b:*-*
KEGG reaction class RC00719 (atom-type changes at the reaction centre, the different atoms and the matched atoms)

## Substrate-product pairs
* D-Ornithine / (2R,4S)-2,4-Diaminopentanoate
* D-Lysine / (2R,5S)-2,5-Diaminohexanoate
* (3S)-3,6-Diaminohexanoate / (3S,5S)-3,5-Diaminohexanoate

## Reactions
* D-Ornithine <=> (2R,4S)-2,4-Diaminopentanoate (R02461)
* D-Lysine <=> (2R,5S)-2,5-Diaminohexanoate (R02852)
* (3S)-3,6-Diaminohexanoate <=> (3S,5S)-3,5-Diaminohexanoate (R03275)

## Pathways
* Lysine degradation (rn00310)
* D-Amino acid metabolism (rn00470)
* Metabolic pathways (rn01100)

## Orthologs
* beta-lysine 5,6-aminomutase alpha subunit [EC:5.4.3.3] (K01844)
* D-ornithine 4,5-aminomutase subunit beta [EC:5.4.3.5] (K17898)
* D-ornithine 4,5-aminomutase subunit alpha [EC:5.4.3.5] (K17899)
* beta-lysine 5,6-aminomutase beta subunit [EC:5.4.3.3] (K18011)
